Compound: Zizyphine A
KEGG compound C10015

Properties
- Formula: C33H49N5O6
- Exact mass: 611.3683
- Mol weight: 611.77

Cross-references
- CAS: 51059-42-8
- PubChem: 12201
- KNApSAcK: C00002010
- NIKKAJI: J37.079G
